TLR7
Organism: Homo sapiens
Identifier: Q9NYK1
Protein name: Toll-like receptor 7

Regulation collected from pathway and interaction resources:
HSP90B1 (Endoplasmin) acts on TLR7 [CellTalkDB, Fantom5, Reactome, iTALK; PMID 32196115]
IRAK4 (Interleukin-1 receptor-associated kinase 4) acts on TLR7 [CellTalkDB, Reactome; PMID 32196115]
TLR8 (Toll-like receptor 8) inhibits TLR7 [InnateDB, Wang; PMID 17040905]
Signalling regulators without a cited paper, each inhibits TLR7: TLR9 [Wang]
NFKB1 (Nuclear factor NF-kappa-B p105 subunit) induces transcription of TLR7 [ENCODE-distal, TRRUST, DoRothEA confidence D; PMID 16423052, 20658750]
RELA (Transcription factor p65) induces transcription of TLR7 [TRRUST, DoRothEA confidence D; PMID 16423052, 20658750]
E2F4 (Transcription factor E2F4) regulates transcription of TLR7 [HTRIdb; PMID 17531812]
hsa-miR-146;hsa-miR-146a targets the mRNA of TLR7 [miRTarBase; PMID 34808293, 36210830]
hsa-miR-17-5p targets the mRNA of TLR7 [miRTarBase; PMID 26041742]
hsa-miR-758 targets the mRNA of TLR7 [miRTarBase; PMID 25008898]
Small molecules without a cited paper, each acts on TLR7: 57469 [CancerDrugsDB]
Binding partners, no direction known: TOLLIP [Cui2007, Wang]

Intercellular roles and location: cell surface, extracellular, intracellular, plasma membrane transmembrane, receptor, transmembrane, transmembrane predicted